Relations of Homo sapiens RAB5IF in Comparative Toxicogenomics Database, through Pathway Commons

RAB5IF is affected by CH-223191 [PMID 28655636]; all-trans-retinoic acid [PMID 33167477]; aristolochic acid A [PMID 33212167]; benzo[a]pyrene [PMID 21632981, 22316170, 26238291, 27901495]; bisphenol A [PMID 21786754, 30903817]; cadmium atom [PMID 35301059]; chloropicrin [PMID 26352163]; cobalt dichloride [PMID 19376846]; cyclosporin A [PMID 25562108]; hydrogen peroxide [PMID 20044591]; isotretinoin [PMID 20436886]; methyl methanesulfonate [PMID 23649840, 26011545]; valproic acid [PMID 23179753, 25979313]; xylitol [PMID 32275922].